B19V infection of human erythroid progenitor cells (B19V life cycle)
Human Parvoviruses. Jianming Qiu, et al. Clin Microbiol Rev. 2017 Jan;30(1):43-113. PMC5217800, FIG 2

B19V infection of human erythroid progenitor cells (B19V life cycle). When human erythroid progenitor cells are infected with B19V, the virus initially interacts with P antigen (globoside) (step 1), the primary low-affinity attachment sugar molecule on the cell surface. This interaction confers a conformational change of VP1, extruding itself on the surface of the virion instead of remaining embedded inside the virion (step 2). The VP1u region on the virion then binds a putative cellular surface receptor (VP1u-interacting protein), which mediates internalization of the virion inside the cells, presumably by endocytosis (step 3). Virions undergo several steps of intracellular trafficking in the endosome, are eventually released from the endosome through a function of the PLA2 motif of VP1u, and enter the nucleus (step 4). In the nucleus, the virion is uncoated and releases either a positive-sense ssDNA or a negative-sense ssDNA (−ssDNA) genome (step 5). The ssDNA genome, shown as negative-sense ssDNA, is first converted into dsDNA that is primed by the 3′ OH of the left-hand ITR (step 6), a process that requires cellular DNA polymerase (DNA Pol) and other DNA replication factors. Phosphorylated STAT5 (p-STAT5), which is activated through the Epo/Epo-R/Jak2/STAT5 pathway, is required for viral DNA replication. After dsDNA conversion, NS1 binds NSBEs and nicks one of the strands at the trs (step 7a). This event creates a new 3′ OH to lead DNA synthesis following melting of the hairpinned ITR, which subsequently repairs the ITR and results in an open-ended duplex replicative intermediate (step 7b). The repaired ITR is then denatured (step 7c), which likely requires the helicase activity of NS1, and is reannealed, in a process termed reinitiation, to form a double-hairpinned intermediate, which creates a new 3′ primer (3′ OH) to initiate a round of strand displacement synthesis (step 7d). The RF DNA is capable of transcription of viral mRNA by cellular RNA polymerase II (RNA Pol II). Various B19V mRNAs are generated through alternative processing of the pre-mRNA (step 9) and are exported to the cytoplasm (step 10). Capsid proteins; VP1 and VP2; and the NS1, 11-kDa, and 7.5-kDa nonstructural proteins are translated in the cytoplasm (step 11). VP1 and VP2 are assembled as trimers (capsid precursors), which are transported into the nucleus (step 12a) to assemble empty capsids (step 13). A viral ssDNA genome is presumably produced through a process called strand displacement (step 7e), when an empty capsid is available, through a putative NS1-mediated packaging mechanism (step 14). NS1 is transported to the nucleus (step 12b) and is essential for viral DNA replication. NS1 also induces cell cycle arrest at G2 phase. Finally, apoptosis is induced, in which both NS1 and the 11-kDa protein play important roles (step 16). Apoptosis releases the matured virion from infected cells through the broken nuclear membrane (step 15). As noted, steps 6, 7, and 12 to 14 are partially hypothetical.

Text mining of the figure suggests these Homo sapiens genes: IVNS1ABP, JAK3, EPO, JAK2, JAK1, TYK2, EPOR
